Kinetic measurements of one enzymatic reaction
Prunus mume: phenylacetaldehyde oxime monooxygenase (EC 1.14.14.44), CYP71AN24 (A0A068Q609). Source: Identification and characterization of CYP79D16 and CYP71AN24 catalyzing the first and second steps in L-phenylalanine- derived cyanogenic glycoside biosynthesis in the Japanese apricot, Prunus mume Sieb. et Zucc (PMID 25015725).
  forward direction

Reaction: NADPH + O2 + Z-Phenylacetonitrile <-> H+ + H2O + NADP+ + Mandelonitrile (SABIO-RK)